schizandrol B
Rattus norvegicus, Comparative Toxicogenomics Database, MeSH C033585

Effects on cell and tissue processes:
- schizandrol B affects negative regulation of neuron death, in Cerebral Cortex, Neurons, Cells, Cultured (PMID 24211520)
- schizandrol B affects negative regulation of neuron death, in Hippocampus, Neurons, Cells, Cultured (PMID 24211520)
